Clomiphene
KEGG compound C06917

Properties:
- Formula: C26H28ClNO
- Exact mass: 405.1859
- Mol weight: 405.9596

Comment:
- Same as: D07726

Cross-references:
- CAS: 911-45-5
- PubChem: 9134
- ChEBI: 177766 3752
- PDB-CCD: 53Q[PDBj]
- NIKKAJI: J7.163C
